Rapgef3 (MGI:MGI:2441741)
Organism: Mus musculus
Type: Gene Ontology causal activity model

Annotated activities:
- Rapgef3 has guanyl-nucleotide exchange factor activity [direct assay: PMID 14712229]